Cyanamide
Mus musculus, Comparative Toxicogenomics Database, MeSH D003484

Cyanamide results in increased lipidation of protein:
- Map1lc3b (PMID 24492484)

Interactions in context:
- Cyanamide promotes the reaction [[ADH1 protein co-treated with Ethanol] results in increased abundance of Acetaldehyde] (PMID 11981770)
- Cyanamide promotes the reaction [[ADH1 protein results in increased metabolism of Ethanol] which results in increased chemical synthesis of Acetaldehyde] (PMID 7646056)
- Cyanamide inhibits the reaction [CGA protein results in increased expression of BMP7 mRNA] (PMID 22285649)
- Cyanamide inhibits the reaction [CGA protein results in increased expression of CCND2 mRNA] (PMID 22285649)
- Cyanamide inhibits the reaction [CGA protein results in increased expression of CYP17A1 mRNA] (PMID 22285649)
- Cyanamide inhibits the reaction [CGA protein results in increased expression of CYP19A1 mRNA] (PMID 22285649)
- Cyanamide inhibits the reaction [CGA protein results in increased expression of FSHR mRNA] (PMID 22285649)
- Cyanamide inhibits the reaction [CGA protein results in increased expression of LHCGR mRNA] (PMID 22285649)
- Cyanamide inhibits the reaction [Ethanol results in decreased phosphorylation of EIF4EBP1 protein] (PMID 18317950)
- Cyanamide promotes the reaction [Acetaldehyde results in increased lipidation of MAP1LC3B protein] (PMID 24492484)

Effects on cell and tissue processes:
- Cyanamide promotes the reaction [[ADH1 protein co-treated with Ethanol] results in increased cell death], in Hep G2 Cells (PMID 11981770)
- Cyanamide promotes the reaction [[Nitrogen co-treated with Iodoacetic Acid] results in increased cell death], in Retina (PMID 18624922)
- SSTR1 gene mutant form affects the reaction [Cyanamide promotes the reaction [[Nitrogen co-treated with Iodoacetic Acid] results in increased cell death]], in Retina (PMID 18624922)
- Cyanamide promotes the reaction [Ethanol results in increased lipid catabolic process], in Hepatocytes, Cells, Cultured (PMID 16540368)
